# GLI3 (GLI family zinc finger 3)

Organism: Homo sapiens
Source: TRRUST v2
Content: regulatory links found by sentence-based text mining and checked by hand

Activated targets (2):
- VMP1 (vacuole membrane protein 1): PMID 22535956
- SMO (smoothened, frizzled class receptor): PMID 15072830

Repressed targets (1):
- HLA-G (major histocompatibility complex, class I, G): PMID 23592762
